GDF5: innate immunity interactions
Curated in InnateDB. Organism: Homo sapiens.

- EGR1 interacts with GDF5 (physical association; GDF5 dna). chromatin immunoprecipitation assay, prostate cancer cell line, PMID 19032775
- GDF5 interacts with BMPR2 (physical association). surface plasmon resonance, PMID 18342887